One subsystem of Published model iPP668, a genome-scale metabolic model of an organism that the file does not name: 22 reactions.
The model file names no subsystems; reactions are grouped by the subsystem or pathway that their identifiers have in BiGG, VMH, KEGG or MetaCyc, so a group may be only a fragment of its pathway.

1. Fatty acid  CoA ligase  decanoate   peroxisomal, EC 6.2.1.3
   atp + coa + dca <=> amp + dcacoa + ppi  (glyoxysome)

2. Fatty acid  CoA ligase  dodecanoate   peroxisomal, EC 6.2.1.3
   atp + coa + ddca <=> amp + ddcacoa + ppi  (glyoxysome)

3. Fatty acid  CoA ligase  tetradecanoate   peroxisomal
   atp + coa + ttdca <=> amp + ppi + tdcoa  (glyoxysome)

4. Fatty acid  CoA ligase  tetradecenoate   peroxisomal, EC 6.2.1.3
   atp + coa + ttdcea <=> amp + ppi + tdecoa  (glyoxysome)

5. Fatty acid  CoA ligase  hexadecanoate   peroxisomal, EC 6.2.1.3
   atp + coa + hdca <=> amp + pmtcoa + ppi  (glyoxysome)

6. Fatty acid  CoA ligase  hexadecenoate   peroxisomal
   atp + coa + hdcea <=> amp + hdcoa + ppi  (glyoxysome)

7. Fatty acid  CoA ligase  octadecynoate
   atp + coa + ocdcya <=> amp + ocdycacoa + ppi  (cytoplasm)

8. Fatty acid  CoA ligase  n C240   peroxisomal
   atp + coa + ttc <=> amp + ppi + ttccoa  (glyoxysome)

9. Fatty acid  CoA ligase  n C260   peroxisomal
   atp + coa + hexc <=> amp + hexccoa + ppi  (glyoxysome)

10. Fatty acid  CoA ligase  octanoate   peroxisomal, EC 6.2.1.3
   atp + coa + octa <=> amp + occoa + ppi  (glyoxysome)

11. Fatty acid synthase  n C141
   ddca + 4 h + malcoa + 3 nadph + o2 => co2 + coa + 3 h2o + 3 nadp + ttdcea  (cytoplasm)

12. Acetyl CoA ACP transacylase, EC 2.3.1.-, 2.3.1.179, 2.3.1.180
   ACP + accoa <=> acACP + coa  (mitochondria)

13. Fatty acyl ACP synthase  n C80ACP   mitochondrial  lumped reaction
   acACP + 9 h + 3 malACP + 6 nadph => 3 ACP + 3 co2 + 3 h2o + 6 nadp + ocACP  (mitochondria)

14. Fatty acyl ACP synthase  n C100ACP   mitochondrial
   3 h + malACP + 2 nadph + ocACP => ACP + co2 + dcaACP + h2o + 2 nadp  (mitochondria)

15. Fatty acyl ACP synthase  n C120ACP   mitochondrial
   dcaACP + 3 h + malACP + 2 nadph => ACP + co2 + ddcaACP + h2o + 2 nadp  (mitochondria)

16. Fatty acyl ACP synthase  n C140ACP   mitochondrial
   ddcaACP + 3 h + malACP + 2 nadph => ACP + co2 + h2o + myrsACP + 2 nadp  (mitochondria)

17. Fatty acyl ACP synthase  n C160ACP   mitochondrial
   3 h + malACP + myrsACP + 2 nadph => ACP + co2 + h2o + 2 nadp + palmACP  (mitochondria)

18. Fatty acyl ACP synthase  n C180ACP   mitochondrial
   3 h + malACP + 2 nadph + palmACP => ACP + co2 + h2o + 2 nadp + ocdcaACP  (mitochondria)

19. Fatty acyl ACP synthase  n C181ACP   mitochondrial
   4 h + malACP + 3 nadph + o2 + palmACP => ACP + co2 + 3 h2o + 3 nadp + octeACP  (mitochondria)

20. Fatty acyl ACP synthase  n C182ACP   mitochondrial
   5 h + malACP + 4 nadph + 2 o2 + palmACP => ACP + co2 + 5 h2o + 4 nadp + ocdcyaACP  (mitochondria)

21. Fatty acyl ACP synthase  n C161ACP   mitochondrial
   4 h + malACP + myrsACP + 3 nadph + o2 => ACP + co2 + 3 h2o + hdeACP + 3 nadp  (mitochondria)

22. Fatty acyl ACP synthase  n C141ACP   mitochondrial
   ddcaACP + 4 h + malACP + 3 nadph + o2 => ACP + co2 + 3 h2o + 3 nadp + tdeACP  (mitochondria)

Subsystem: Fatty acid biosynthesis